MNXR199044: D-alanine--poly(phosphoribitol) ligase

Reaction: D-alanine (MNXM1105731) + beta-Glycosylated WTA (MNXM1566021) + ATP (MNXM3) = diphosphate (MNXM11) + G13171 (MNXM1566022) + AMP (MNXM728294)
Not balanced or not checked.
Compounds:
- D-alanine (MNXM1105731; chebi:57416), C3H7NO2, charge 0, SMILES C[C@@H]([NH3+])C(=O)[O-]
- beta-Glycosylated WTA (MNXM1566021; keggG:G13170)
- ATP (MNXM3; chebi:30616), C10H12N5O13P3, charge -4, SMILES NC1=NC=NC2=C1N=CN2[C@@H]1O[C@H](COP(=O)([O-])OP(=O)([O-])OP(=O)([O-])[O-])[C@@H](O)[C@H]1O
- diphosphate (MNXM11; chebi:33019), HO7P2, charge -3, SMILES [H]OP(=O)([O-])OP(=O)([O-])[O-]
- G13171 (MNXM1566022; keggG:G13171)
- AMP (MNXM728294; chebi:456215), C10H12N5O7P, charge -2, SMILES NC1=NC=NC2=C1N=CN2[C@@H]1O[C@H](COP(=O)([O-])[O-])[C@@H](O)[C@H]1O
EC numbers: 6.1.1.13 (D-alanine--poly(phosphoribitol) ligase)

The same reaction in each source database:
- KEGG R12867: ATP + D-Alanine + beta-Glycosylated WTA <=> AMP + Diphosphate + G13171
